roo (ZFIN:ZDB-GENE-070427-8)
GO-CAM causal activity model. Organism: Danio rerio.

Annotated activities:
- ZDB-GENE-070427-8 acts causally upstream of or within otolith morphogenesis [PMID 17574823]
- ZDB-GENE-070427-8 acts causally upstream of or within otolith formation [PMID 17574823]